Pathway figure: PPI subnetworks of the extended disease pathways
Paper: Co-clustering phenome–genome for phenotype classification and disease gene discovery. TaeHyun Hwang, et al. Nucleic Acids Res. 2012 Oct;40(19):e146-e146. PMC3479160, F5
Candidate Homo sapiens genes, from OCR of the figure and alias matching: NEDD8, NAE1, APH1A, HSD17B10, PSEN2, IDE, GAPDH, MUTYH, GSK3B, BACE2, MSH2, PSENEN, MSH3, APBB1, NCSTN, SNCA, APOE, MAPT, FZD2, FZD4, CYCS, A2M, CCND1, LAP, HRG, IL1B, LPL, BAX, FZD5, FGF13, APC2, FZD1, PTEN, AKT2, JUN, TCF7L2, FGF12, E2F2, FER, FGF6, IGF1, BAD, FZD9, PIK3CG, RAC2, KRAS, PIK3CB, PDGFRB, EGF, HGF, PDGFC, PDGFA

Caption: PPI subnetworks of the extended disease pathways. In each pathway, gray nodes are known member genes in the disease pathways and red nodes are newly predicted member genes. Edges represent PPI between two genes. Note that if a known or a newly predicted member gene is not interacting with any other member genes in the pathway, the gene is not included. (A) Colorectal cancer pathway. The predicted colorectal cancer genes EXO1 and ADIPOR1 are interacting with many other genes in the colorectal cancer pathway. (B) Alzheimer pathway. Over-expression of C1R is known for involving alzheimer disease. (C) Melanoma pathway. Mutation and copy number changes in new member gene FGFR3 were recently discovered in melanoma.
